MNXR138195: Cysteine desulfurase

Reaction: L-alanine (MNXM1105732) + sulfur (MNXM1107418) = L-cysteine (MNXM738068)
Mass and charge balanced.
Compounds:
- L-alanine (MNXM1105732; chebi:57972), C3H7NO2, charge 0, SMILES C[C@H]([NH3+])C(=O)[O-]
- sulfur (MNXM1107418; chebi:26833), S, charge 0, SMILES S
- L-cysteine (MNXM738068; chebi:35235), C3H7NO2S, charge 0, SMILES [NH3+][C@@H](CS)C(=O)[O-]

The same reaction in each source database:
- BiGG CYSDSF (Cysteine desulfurase): L-Alanine + Sulfur = L-Cysteine
